Relations of Saccharomyces cerevisiae beta-D-fructofuranose 2,6-bisphosphate in KEGG, through Pathway Commons
Pathway Commons derived these pairs by rule from the database's reactions. Any PMIDs belong to those reactions, and may not test the pair.

beta-D-fructofuranose 2,6-bisphosphate is produced from beta-D-fructofuranose 6-phosphate.
beta-D-fructofuranose 2,6-bisphosphate is used to produce beta-D-fructofuranose 6-phosphate.